Reaction: 2 formate (MNXM39) [side 1] + chloride (MNXM735978) [side 2] = 2 formate (MNXM39) [side 2] + chloride (MNXM735978) [side 1]
Mass and charge balanced. Transport between compartments.

The same reaction in each source database:
- BiGG: Chloride [cytosol] + 2 Formate [extracellular] = 2 Formate [cytosol] + Chloride [extracellular]
- VMH: Chloride [extracellular] + 2 Formate [cytosol] => Chloride [cytosol] + 2 Formate [extracellular]

Names: Chloride transport via formate countertransport

Source identifiers: BiGG CLFORtex, VMH CLFORtex
MetaNetX MNXR96761
